# Biliary Tract Neoplasm
Organism: Homo sapiens
Source: DisGeNet, disease

Members (6):
- CDKN2A, ELF3, ERBB2, IDH1, IDH2, PRKACB